Reaction: diphosphate + tau-cadinol = (2E,6E)-farnesyl diphosphate + H2O
Mass and charge balanced.
Compounds:
- diphosphate (MNXM11; chebi:33019), HO7P2, charge -3, SMILES [H]OP(=O)([O-])OP(=O)([O-])[O-]
- tau-cadinol (MNXM497065; chebi:138042), C15H26O, charge 0, SMILES CC1=C[C@@H]2[C@@H](CC1)[C@@](C)(O)CC[C@H]2C(C)C
- (2E,6E)-farnesyl diphosphate (MNXM1363833; chebi:175763), C15H25O7P2, charge -3, SMILES CC(C)=CCC/C(C)=C/CC/C(C)=C/COP(=O)([O-])OP(=O)([O-])[O-]
- H2O (WATER; mnx:WATER), H2O, charge 0, SMILES [H]O[H]

The same reaction in each source database:
- KEGG: trans,trans-Farnesyl diphosphate + H2O <=> tau-Cadinol + Diphosphate
- MetaCyc: (2E,6E)-farnesyl diphosphate + H2O => tau-cadinol + diphosphate
- Rhea: (2E,6E)-farnesyl diphosphate + H2O = tau-cadinol + diphosphate
- ModelSEED: H2O + Farnesyldiphosphate = PPi + H+ + 10beta-cadin-4-en-10-ol

Names: (2E,6E)-farnesyl-diphosphate diphosphate-lyase (cyclizing, tau-cadinol-forming); tau-cadinol synthase
EC numbers: 4.2.3.173 (tau-cadinol synthase)
Source identifiers: KEGG R11838, MetaCyc RXN-18827, Rhea 54052, ModelSEED rxn41817
MetaNetX MNXR170199
